COL20A1: pathway-derived functional interactions
Reactome functional interaction network. Organism: Homo sapiens.

- COL20A1 acts on [catalysis, same complex] FYN.
- COL20A1 is acted on by [catalysis, same complex, shared input] PTK2, PTK2B.
- COL20A1 is acted on by [catalysis] CRTAP, P3H1, PPIB.
- COL20A1 is functionally linked, without direction, to [same complex, shared input] ACTB, ACTBL2, ACTG1, ACTN1, ACTN2, ACTN4, CAV1, DMBT1, FLNA, FLNB, ITGA1, ITGA10, ITGA11, ITGA2, ITGA2B, ITGA3, ITGA4, ITGA5, ITGA6, ITGA7, ITGA8, ITGA9, ITGAD, ITGAE, ITGAL, ITGAM, ITGAV, ITGAX, ITGB1, ITGB2, ITGB4, ITGB5, ITGB6, ITGB7, ITGB8, ITGBL1, SERPINH1, VCL.
- COL20A1 is functionally linked, without direction, to [same complex] FN1, LAMA1, LAMA2, LAMA3, LAMA4, LAMA5, LAMB1, LAMB2, LAMB3, LAMB4, LAMC1, LAMC2, LAMC3, NTN4.
- COL20A1 is functionally linked, without direction, to [shared input] LIMS1, PARVA, PARVB.